Curated chemical-gene interactions, Comparative Toxicogenomics Database
Organism: Danio rerio

Effects on cell and tissue processes:
- [the compound results in increased negative regulation of thyroid hormone generation] which results in increased expression of TG mRNA, in Thyroid Gland (PMID 30157258)

Compound: resorcinol (MeSH C031389)
